Curated chemical-gene interactions, Comparative Toxicogenomics Database
Organism: organism not stated

Interactions in context:
- the compound inhibits the reaction [AGT protein modified form results in increased chemical synthesis of Superoxides] (PMID 12871831)

Compound: imisopasem manganese (MeSH C121876)
